Curated chemical-gene interactions, Comparative Toxicogenomics Database
Organism: Mus musculus

Effects on cell and tissue processes:
- [2-chloroethyl ethyl sulfide affects metabolic process] which results in increased abundance of the compound, in Plasma (PMID 34534560)

Compound: Histidinol (MeSH D006641)
